Relations of Homo sapiens SOD1 in PhosphoSitePlus, through Pathway Commons

SOD1 has its phosphorylation controlled by MTOR [PMID 29727620, 35452786].